HSPA13 (heat shock protein 70kDa family, member 13)
Signalling relations curated in SPIKE. Organism: Homo sapiens.

- Interacts with: UBQLN1 (IP) [PMID 16189514, 16713569]; UBQLN2 (IP) [PMID 16713569]; UBQLN4 (IP) [PMID 16713569]